Pathway: menaquinone biosynthesis
Organism: Staphylococcus aureus (strain JH1)

Class: Quinol/quinone metabolism

Member: 2-succinyl-5-enolpyruvyl-6-hydroxy-3-cyclohexene-1-carboxylate synthase, gene menD (SaurJH1_1125), UniProt A6U0L1, EC 2.2.1.9
  isochorismate + 2-oxoglutarate + H(+) = 5-enolpyruvoyl-6-hydroxy-2-succinyl-cyclohex-3-ene-1-carboxylate + CO2 [RHEA:25593]
  Cofactors: Mg(2+), Mn(2+), thiamine diphosphate
  Evidence for the pathway: by sequence model
Member: 2-succinylbenzoate--CoA ligase, gene menE (SaurJH1_1883), UniProt A6U2Q7, EC 6.2.1.26
  2-succinylbenzoate + ATP + CoA = 2-succinylbenzoyl-CoA + AMP + diphosphate [RHEA:17009]
  Function: Converts 2-succinylbenzoate (OSB) to 2-succinylbenzoyl-CoA (OSB-CoA).
  Evidence for the pathway: by sequence model

Sub-pathway: menaquinol from 1,4-dihydroxy-2-naphthoate
Step 2 of 2: Demethylmenaquinone methyltransferase, gene menG (SaurJH1_1558), UniProt A6U1T9, EC 2.1.1.163
  a 2-demethylmenaquinol + S-adenosyl-L-methionine = a menaquinol + S-adenosyl-L-homocysteine + H(+) [RHEA:42640]
  Evidence for the pathway: by sequence model
